NAD(+) biosynthesis in Acidothermus cellulolyticus (strain ATCC 43068 / DSM 8971 / 11B)

Class: Cofactor biosynthesis

Sub-pathway: deamido-NAD(+) from nicotinate D-ribonucleotide
Step 1 of 1: Probable nicotinate-nucleotide adenylyltransferase, gene nadD (Acel_0762), UniProt A0LSX5, EC 2.7.7.18
  nicotinate beta-D-ribonucleotide + ATP + H(+) = deamido-NAD(+) + diphosphate [RHEA:22860]
  Function: Catalyzes the reversible adenylation of nicotinate mononucleotide (NaMN) to nicotinic acid adenine dinucleotide (NaAD).
  Evidence for the pathway: by sequence model
